Curated chemical-gene interactions, Comparative Toxicogenomics Database
Organism: Salmo salar

Effects on cell and tissue processes:
- [Dichlorodiphenyl Dichloroethylene affects regulation of cellular amino acid metabolic process] which results in decreased abundance of the compound, in Hepatocytes, Cells, Cultured (PMID 29148584)

Compound: beta-citrylglutamic acid (MeSH C018491)
